Organism: Homo sapiens

Regulation collected from pathway and interaction resources:
1. ATM (Serine-protein kinase ATM) acts on [this gene product] [ACSN, SPIKE; PMID 11877377, 12607003, 15459660, 15964794, 16163361, 17303408, 23847781, 9858600, 17525332]
2. HIPK2 (Homeodomain-interacting protein kinase 2) acts on [this gene product] [PhosphoSite, REACH, iPTMnet; PMID 25659434, 28532298]
3. KLF8 (Krueppel-like factor 8) activates [this gene product] [HPRD, Lit-BM-17, SIGNOR, SPIKE; PMID 10756197, 16713569]
4. CDKN2A (Tumor suppressor ARF) acts on [this gene product] [ACSN, Lit-BM-17; PMID 16508011]
5. CDKN2A (Cyclin-dependent kinase inhibitor 2A) acts on [this gene product] [ACSN, Lit-BM-17; PMID 16508011]
6. EP300 (Histone acetyltransferase p300) acts on [this gene product] [HPRD, iPTMnet; PMID 16356938]
7. MECOM (Histone-lysine N-methyltransferase MECOM) activates [this gene product] [HPRD, Wang; PMID 9724649]
8. PAK6 (Serine/threonine-protein kinase PAK 6) acts on [this gene product] [PhosphoSite; PMID 18184656]
9. STUB1 (E3 ubiquitin-protein ligase CHIP) inhibits [this gene product] [Lit-BM-17, SIGNOR; PMID 23410750]
10. Signalling regulators without a cited paper, each acts on [this gene product]: PRKACA [PhosphoSite]
11. Signalling regulators without a cited paper, each activates [this gene product]: ROCK1 [Cui2007, Wang]; RUNX1 [Wang]
12. AR (Androgen receptor) regulates transcription of [this gene product] [HTRIdb; PMID 20610535]
13. HIPK2 (Homeodomain-interacting protein kinase 2) represses transcription of [this gene product] [TRRUST; PMID 23393140]
14. KLF4 (Krueppel-like factor 4) induces transcription of [this gene product] [ExTRI, NTNU.Curated, ReMap, DoRothEA confidence D; PMID 18831784]
15. SOX2 (Transcription factor SOX-2) induces transcription of [this gene product] [ExTRI, NTNU.Curated, PAZAR, DoRothEA confidence D; PMID 18831784]
16. SOX6 (Transcription factor SOX-6) represses transcription of [this gene product] [TFactS; PMID 11504872]
17. hsa-miR-141-3p targets the mRNA of [this gene product] [miRTarBase; PMID 21867514]
18. Phosphorylation at Ser164 by PRKACA [PhosphoSite]; PAK6 [PhosphoSite]
19. Phosphorylation at Ser428 by HIPK2 [PhosphoSite, REACH; PMID 25659434, 28532298]
20. Binding partners, no direction known: AKTIP [HPRD, SPIKE; PMID 16189514, 16713569]; BAZ2B [HPRD, SPIKE; PMID 16189514, 16713569]; BCL3 [InnateDB, Lit-BM-17; PMID 21988832, 20547759]; CBX4 [HPRD, LMPID, Lit-BM-17, SPIKE; PMID 9858600, 16713569]; CCNH [InnateDB, IntAct, Lit-BM-17; PMID 21988832]; CTBP1 [HINT, HPRD, IntAct, Lit-BM-17, SPIKE, Wang; PMID 26496610, 28947780, 31041561, 33961781, 35016035, 35271311, 36414381, 9858600, 21988832, 24722188, 25416956, 27107012, 31515488, 26186194, 16713569]; [this gene product] [HINT, HPRD, HuRI, Lit-BM-17, NetPath; PMID 24657618, 33264605, 9858600, 19754958, 12711682]; ELAC2 [HPRD, SPIKE; PMID 9858600, 16713569]; FHL3 [HINT, HPRD, Lit-BM-17, SPIKE; PMID 12556451, 16713569]; FOXP2 [HuRI, IntAct; PMID 21653829, 25416956]; HDAC1 [HINT, Wang; PMID 33961781, 35271311]; HIC1 [HINT, Lit-BM-17; PMID 16762039, 19486893, 20547755]; HOXB5 [HuRI, IntAct; PMID 25416956, 32296183]; IKZF1 [HINT, HuRI, IntAct; PMID 33961781, 21516116, 25416956]; KLF3 [HINT, HPRD, HuRI, Lit-BM-17; PMID 9724649, 12556451]; LCOR [HINT, IntAct; PMID 33961781, 35271311, 25416956, 31515488]; MDM2 [HINT, HPRD; PMID 12867035, 21057548]; MSRB3 [HINT, HuRI; PMID 33961781]; NOL4 [HPRD, SPIKE; PMID 16189514, 16713569]; NOL4L [HINT, IntAct; PMID 35271311, 25416956]; NRIP1 [HINT, HPRD, SPIKE; PMID 15060175, 16189514, 16713569]; PPP1R15A [InnateDB, Lit-BM-17; PMID 21988832]; PROX1 [InnateDB, Lit-BM-17; PMID 21988832]; PSMF1 [HPRD, SPIKE; PMID 16189514, 16713569]; RAI2 [HPRD, IntAct, SPIKE; PMID 16189514, 25416956, 16713569]; RBBP8 [HINT, Lit-BM-17; PMID 26807646, 21988832]; SOX13 [HINT, HuRI, InnateDB, IntAct, Lit-BM-17; PMID 33961781, 21988832]; SOX6 [HPRD, Lit-BM-17, SPIKE; PMID 11504872, 16713569]; TCF4 [SPIKE, Wang; PMID 12711682]; TEAD3 [HPRD, SPIKE; PMID 16189514, 16713569]
21. Binding partners, no direction known: TGIF1 [HINT, HPRD, IntAct, SPIKE; PMID 25910212, 16189514, 21516116, 25416956, 16713569]; TSHZ3 [HuRI, IntAct; PMID 25416956, 32296183]; ZBTB18 [BioGRID, HINT, HuRI, IntAct; PMID 35800763, 33961781, 36414381, 25416956, 32296183]; ZBTB42 [HINT, HuRI; PMID 33961781]; ZEB1 [HINT, HPRD, SPIKE; PMID 10567582, 12714599, 35271311, 9724649, 16713569]; ZEB2 [HINT, HPRD; PMID 12714599, 35271311]; ZFPM1 [HINT, HPRD; PMID 9724649]; ZFPM2 [HINT, HPRD, Lit-BM-17, SPIKE; PMID 10438528, 10801815, 16713569]; ZNF516 [HINT, IntAct; PMID 28947780, 35271311]

Intercellular roles and location: intracellular
NetPath pathways: Wnt

Target: CTBP2
Identifier: P56545
Protein name: C-terminal-binding protein 2